Reaction: NAD+ + H2O + 7-Methoxy-2-quinolinone-4-carboxaldehyde <-> NADH + H+ + 7-Methoxy-2-quinolinone-4-carboxylate (SABIO-RK)
MetaNetX Reaction: MNXR133050

Homo sapiens: aldehyde dehydrogenase (NAD+) (EC 1.2.1.3), ALDH2 (P05091). Source: Kinetics and Specificity of Human Liver Aldehyde Dehydrogenases toward Aliphatic, Aromatic, and Fused Polycyclic Aldehydes (PMID 8605195).
  H2O + 7-Methoxy-2-quinolinone-4-carboxaldehyde + NAD+ => 7-Methoxy-2-quinolinone-4-carboxylate + H+ + NADH; tissue liver; pH 9.5, 25 °C; kcat 5.333 ± 0.6667 s^-1, Km(7-Methoxy-2-quinolinone-4-carboxaldehyde) 5e-05 ± 1e-05 M